Organism: Homo sapiens
Source: TCDB, family

Members (4):
ANKH, RFT1, SLC47A1, SLC47A2

Category: Multidrug/Oligosaccharidyl-lipid/Polysaccharide (MOP) Flippase